Model Exported from COBRA Toolbox (BioModels MODEL2408040004): genome-scale metabolic model of an unnamed organism

The model has 619 reactions, 503 metabolites and 279 genes. Metabolites by compartment: cytoplasm 448, extracellular 55.

Subsystems (reactions, genes):
- Reactions with no subsystem: 121, 15
- Purine metabolism: 53, 20
- Exchange and demand reactions: 51, 0
- Pyrimidine metabolism: 43, 18
- Porphyrin and chlorophyll metabolism: 39, 39
- Glycolysis / Gluconeogenesis: 18, 10
- Cysteine and methionine metabolism: 18, 14
- Phenylalanine, tyrosine and tryptophan biosynthesis: 18, 12
- Butanoate metabolism: 17, 8
- Glycine, serine and threonine metabolism: 17, 12
- Arginine and proline metabolism: 16, 12
- Nicotinate and nicotinamide metabolism: 16, 11
- Pentose phosphate pathway: 15, 14
- Folate biosynthesis: 15, 9
- Alanine, aspartate and glutamate metabolism: 12, 9
- Valine, leucine and isoleucine biosynthesis: 12, 5
- Fatty acid biosynthesis: 11, 3
- Pantothenate and CoA biosynthesis: 11, 8
- Citrate cycle: 9, 8
- Histidine metabolism: 9, 9
- Terpenoid backbone biosynthesis: 9, 6
- Riboflavin metabolism: 9, 5
- One carbon pool by folate: 9, 5
- Lysine biosynthesis: 7, 6
- Valine, leucine and isoleucine degradation: 7, 2
- Starch and sucrose metabolism: 6, 3
- Fructose and mannose metabolism: 5, 6
- Sulfur metabolism: 5, 1
- Fatty acid degradation: 5, 3
- Pyruvate metabolism: 5, 5
- Amino sugar and nucleotide sugar metabolism: 5, 4
- Glycerophospholipid metabolism: 5, 4
- Propanoate metabolism: 4, 3
- Galactose metabolism: 4, 5
- Oxidative phosphorylation: 2, 1
- Peptidoglycan biosynthesis: 2, 2
- D-Alanine metabolism: 2, 2
- Tyrosine metabolism: 2, 0
- Nitrogen metabolism: 1, 0
- D-Glutamine and D-glutamate metabolism: 1, 1
- Glyoxylate and dicarboxylate metabolism: 1, 1
- Glycerolipid metabolism: 1, 1
- Methane metabolism: 1, 1

Biomass reaction BIOMASS: 40 Adenosine 5'-triphosphate + 0.031 DNA + 0.21 RNA + 0.563 Protein + 0.093 Phospholipid + 0.0494 Trace components + 0.025 Peptidoglycan + 0.025 Carbohydrate => 40 Adenosine 5'-diphosphate + 40 Orthophosphate + Biomass